A biochemical reaction

[Equation]
(S)-2,3-Epoxysqualene <=> beta-seco-Amyrin

[Compounds]
- (S)-2,3-Epoxysqualene (C01054, C30H50O)
- beta-seco-Amyrin (C20193, C30H50O)

[Substrate-product pairs]
- (S)-2,3-Epoxysqualene / beta-seco-Amyrin (RC02719)

[Pathways]
- Sesquiterpenoid and triterpenoid biosynthesis (map00909)

The reaction described above: (3S)-2,3-epoxy-2,3-dihydrosqualene mutase (cyclizing, beta-seco-amyrin-forming)
KEGG reaction R09914

[Enzymes]
- beta-seco-amyrin synthase (EC 5.4.99.54)

[Orthologs]
- seco-amyrin synthase (PEN6, K16204): Arabidopsis AT1G78500

[Cross-references]
- RHEA: 31882
